pirinixic acid (part 5 of 8)
Homo sapiens, Comparative Toxicogenomics Database, MeSH C006253

- [pirinixic acid binds to and results in increased activity of PPARA protein] which results in increased expression of MCCC2 mRNA (PMID 19710929)
- [pirinixic acid binds to and results in increased activity of PPARA protein] which results in decreased expression of MCHR1 mRNA (PMID 19710929)
- [pirinixic acid binds to and results in increased activity of PPARA protein] which results in decreased expression of MCL1 mRNA (PMID 19710929)
- [pirinixic acid binds to and results in increased activity of PPARA protein] which results in decreased expression of MCM4 mRNA (PMID 19710929)
- [pirinixic acid binds to and results in increased activity of PPARA protein] which results in increased expression of MDC1 mRNA (PMID 19710929)
- [pirinixic acid binds to and results in increased activity of PPARA protein] which results in increased expression of ME1 mRNA (PMID 19710929)
- [pirinixic acid binds to and results in increased activity of PPARA protein] which results in decreased expression of MEAF6 mRNA (PMID 19710929)
- [pirinixic acid binds to and results in increased activity of PPARA protein] which results in decreased expression of MECOM mRNA (PMID 19710929)
- [pirinixic acid binds to and results in increased activity of PPARA protein] which results in increased expression of MED1 mRNA (PMID 19710929)
- pirinixic acid promotes the reaction [PPARA protein binds to MED1 protein] (PMID 20123618)
- [pirinixic acid binds to and results in increased activity of PPARA protein] which results in decreased expression of MED22 mRNA (PMID 19710929)
- [pirinixic acid binds to and results in increased activity of PPARA protein] which results in decreased expression of MEF2B mRNA (PMID 19710929)
- [pirinixic acid binds to and results in increased activity of PPARA protein] which results in decreased expression of MEGF6 mRNA (PMID 19710929)
- [pirinixic acid binds to and results in increased activity of PPARA protein] which results in increased expression of MEGF8 mRNA (PMID 19710929)
- [pirinixic acid binds to and results in increased activity of PPARA protein] which results in decreased expression of MEIG1 mRNA (PMID 19710929)
- [pirinixic acid binds to and results in increased activity of PPARA protein] which results in decreased expression of MEIS2 mRNA (PMID 19710929)
- [pirinixic acid binds to and results in increased activity of PPARA protein] which results in decreased expression of MEPE mRNA (PMID 19710929)
- [pirinixic acid binds to and results in increased activity of PPARA protein] which results in increased expression of MERTK mRNA (PMID 19710929)
- [pirinixic acid binds to and results in increased activity of PPARA protein] which results in increased expression of METTL1 mRNA (PMID 19710929)
- [pirinixic acid binds to and results in increased activity of PPARA protein] which results in decreased expression of METTL27 mRNA (PMID 19710929)
- [pirinixic acid binds to and results in increased activity of PPARA protein] which results in increased expression of MFNG mRNA (PMID 19710929)
- [pirinixic acid binds to and results in increased activity of PPARA protein] which results in increased expression of MGA mRNA (PMID 19710929)
- [pirinixic acid binds to and results in increased activity of PPARA protein] which results in increased expression of MGST3 mRNA (PMID 19710929)
- [pirinixic acid binds to and results in increased activity of PPARA protein] which results in decreased expression of MIB2 mRNA (PMID 19710929)
- [pirinixic acid binds to and results in increased activity of PPARA protein] which results in decreased expression of MICAL2 mRNA (PMID 19710929)
- [pirinixic acid binds to and results in increased activity of PPARA protein] which results in decreased expression of MID1IP1 mRNA (PMID 19710929)
- [pirinixic acid binds to and results in increased activity of PPARA protein] which results in decreased expression of MINDY1 mRNA (PMID 19710929)
- [pirinixic acid binds to and results in increased activity of PPARA protein] which results in decreased expression of MINDY2 mRNA (PMID 19710929)
- [pirinixic acid binds to and results in increased activity of PPARA protein] which results in decreased expression of MITF mRNA (PMID 19710929)
- [pirinixic acid binds to and results in increased activity of PPARA protein] which results in increased expression of MIX23 mRNA (PMID 19710929)
- [pirinixic acid binds to and results in increased activity of PPARA protein] which results in increased expression of MLH3 mRNA (PMID 19710929)
- [pirinixic acid binds to and results in increased activity of PPARA protein] which results in decreased expression of MLLT11 mRNA (PMID 19710929)
- [pirinixic acid binds to and results in increased activity of PPARA protein] which results in increased expression of MMACHC mRNA (PMID 19710929)
- [pirinixic acid binds to and results in increased activity of PPARA protein] which results in decreased expression of MMP3 mRNA (PMID 19710929)
- [pirinixic acid binds to and results in increased activity of PPARA protein] which results in decreased expression of MN1 mRNA (PMID 19710929)
- [pirinixic acid binds to and results in increased activity of PPARA protein] which results in decreased expression of MOB3B mRNA (PMID 19710929)
- [pirinixic acid binds to and results in increased activity of PPARA protein] which results in decreased expression of MOK mRNA (PMID 19710929)
- [pirinixic acid binds to and results in increased activity of PPARA protein] which results in decreased expression of MORC4 mRNA (PMID 19710929)
- [pirinixic acid binds to and results in increased activity of PPARA protein] which results in decreased expression of MOXD1 mRNA (PMID 19710929)
- [pirinixic acid binds to and results in increased activity of PPARA protein] which results in decreased expression of MPPED1 mRNA (PMID 19710929)
- [pirinixic acid binds to and results in increased activity of PPARA protein] which results in increased expression of MRGPRF mRNA (PMID 19710929)
- [pirinixic acid binds to and results in increased activity of PPARA protein] which results in increased expression of MRPL46 mRNA (PMID 19710929)
- [pirinixic acid binds to and results in increased activity of PPARA protein] which results in decreased expression of MSH5 mRNA (PMID 19710929)
- [pirinixic acid binds to and results in increased activity of PPARA protein] which results in decreased expression of MST1R mRNA (PMID 19710929)
- [pirinixic acid binds to and results in increased activity of PPARA protein] which results in increased expression of MTCP1 mRNA (PMID 19710929)
- [pirinixic acid binds to and results in increased activity of PPARA protein] which results in increased expression of MTG2 mRNA (PMID 19710929)
- [pirinixic acid binds to and results in increased activity of PPARA protein] which results in increased expression of MTHFD2 mRNA (PMID 19710929)
- [pirinixic acid binds to and results in increased activity of PPARA protein] which results in decreased expression of MTHFD2L mRNA (PMID 19710929)
- [pirinixic acid binds to and results in increased activity of PPARA protein] which results in increased expression of MTR mRNA (PMID 19710929)
- [pirinixic acid binds to and results in increased activity of PPARA protein] which results in increased expression of MUTYH mRNA (PMID 19710929)
- [pirinixic acid binds to and results in increased activity of PPARA protein] which results in decreased expression of MVP mRNA (PMID 19710929)
- [Betulinic Acid co-treated with pirinixic acid] results in decreased expression of MYC protein (PMID 39067772)
- [pirinixic acid binds to and results in increased activity of PPARA protein] which results in decreased expression of MYH10 mRNA (PMID 19710929)
- [pirinixic acid binds to and results in increased activity of PPARA protein] which results in decreased expression of MYO1D mRNA (PMID 19710929)
- [pirinixic acid binds to and results in increased activity of PPARA protein] which results in decreased expression of MYRIP mRNA (PMID 19710929)
- [pirinixic acid binds to and results in increased activity of PPARA protein] which results in increased expression of N4BP2L1 mRNA (PMID 19710929)
- [pirinixic acid binds to and results in increased activity of PPARA protein] which results in decreased expression of NAA80 mRNA (PMID 19710929)
- [pirinixic acid binds to and results in increased activity of PPARA protein] which results in decreased expression of NACC2 mRNA (PMID 19710929)
- [pirinixic acid binds to and results in increased activity of PPARA protein] which results in decreased expression of NAGA mRNA (PMID 19710929)
- [pirinixic acid binds to and results in increased activity of PPARA protein] which results in decreased expression of NAGK mRNA (PMID 19710929)
- [pirinixic acid binds to and results in increased activity of PPARA protein] which results in increased expression of NANOS1 mRNA (PMID 19710929)
- [pirinixic acid binds to and results in increased activity of PPARA protein] which results in decreased expression of NAP1L4 mRNA (PMID 19710929)
- [pirinixic acid binds to and results in increased activity of PPARA protein] which results in decreased expression of NAPSA mRNA (PMID 19710929)
- [pirinixic acid binds to and results in increased activity of PPARA protein] which results in decreased expression of NCALD mRNA (PMID 19710929)
- [pirinixic acid binds to and results in increased activity of PPARA protein] which results in decreased expression of NCKAP5 mRNA (PMID 19710929)
- [pirinixic acid binds to and results in increased activity of PPARA protein] which results in increased expression of NCKIPSD mRNA (PMID 19710929)
- pirinixic acid promotes the reaction [NCOA1 protein binds to and results in increased activity of PPARA protein] (PMID 27551952)
- pirinixic acid promotes the reaction [PPARA protein binds to NCOA1 protein] (PMID 19263263)
- pirinixic acid promotes the reaction [PPARA protein binds to NCOA2 protein] (PMID 19263263)
- [pirinixic acid binds to and results in increased activity of PPARA protein] which results in increased expression of NCOA6 mRNA (PMID 19710929)
- pirinixic acid inhibits the reaction [PPARA protein binds to NCOR1 protein] (PMID 20123618)
- [pirinixic acid binds to and results in increased activity of PPARA protein] which results in decreased expression of NDN mRNA (PMID 19710929)
- [pirinixic acid binds to and results in increased activity of PPARA protein] which results in increased expression of NDP mRNA (PMID 19710929)
- [pirinixic acid binds to and results in increased activity of PPARA protein] which results in decreased expression of NEB mRNA (PMID 19710929)
- [pirinixic acid binds to and results in increased activity of PPARA protein] which results in decreased expression of NECAP2 mRNA (PMID 19710929)
- [pirinixic acid binds to and results in increased activity of PPARA protein] which results in decreased expression of NEFH mRNA (PMID 19710929)
- [pirinixic acid binds to and results in increased activity of PPARA protein] which results in decreased expression of NEK6 mRNA (PMID 19710929)
- [pirinixic acid binds to and results in increased activity of PPARA protein] which results in decreased expression of NFKBIZ mRNA (PMID 19710929)
- [pirinixic acid binds to and results in increased activity of PPARA protein] which results in decreased expression of NFRKB mRNA (PMID 19710929)
- [pirinixic acid binds to and results in increased activity of PPARA protein] which results in increased expression of NFXL1 mRNA (PMID 19710929)
- [pirinixic acid binds to and results in increased activity of PPARA protein] which results in decreased expression of NFYA mRNA (PMID 19710929)
- [pirinixic acid binds to and results in increased activity of PPARA protein] which results in increased expression of NIBAN1 mRNA (PMID 19710929)
- [pirinixic acid binds to and results in increased activity of PPARA protein] which results in decreased expression of NID2 mRNA (PMID 19710929)
- [pirinixic acid binds to and results in increased activity of PPARA protein] which results in decreased expression of NIPSNAP2 mRNA (PMID 19710929)
- [pirinixic acid binds to and results in increased activity of PPARA protein] which results in decreased expression of NISCH mRNA (PMID 19710929)
- [pirinixic acid binds to and results in increased activity of PPARA protein] which results in decreased expression of NKX3-2 mRNA (PMID 19710929)
- [pirinixic acid binds to and results in increased activity of PPARA protein] which results in increased expression of NLGN1 mRNA (PMID 19710929)
- [pirinixic acid binds to and results in increased activity of PPARA protein] which results in decreased expression of NLRP14 mRNA (PMID 19710929)
- [pirinixic acid binds to and results in increased activity of PPARA protein] which results in decreased expression of NME3 mRNA (PMID 19710929)
- [pirinixic acid binds to and results in increased activity of PPARA protein] which results in decreased expression of NMUR2 mRNA (PMID 19710929)
- [pirinixic acid binds to and results in increased activity of PPARA protein] which results in decreased expression of NOSTRIN mRNA (PMID 19710929)
- [pirinixic acid binds to and results in increased activity of PPARA protein] which results in increased expression of NOSTRIN mRNA (PMID 19710929)
- [pirinixic acid binds to and results in increased activity of PPARA protein] which results in increased expression of NPAS2 mRNA (PMID 19710929)
- [pirinixic acid binds to and results in increased activity of PPARA protein] which results in increased expression of NPC1 mRNA (PMID 19710929)
- Mifepristone inhibits the reaction [pirinixic acid results in increased expression of NPHS1 mRNA] (PMID 16288986)
- [pirinixic acid binds to and results in increased activity of PPARA protein] which results in decreased expression of NPHS2 mRNA (PMID 19710929)
- [pirinixic acid binds to and results in increased activity of PPARA protein] which results in decreased expression of NPR1 mRNA (PMID 19710929)
- [pirinixic acid binds to and results in increased activity of PPARA protein] which results in increased expression of NPR2 mRNA (PMID 19710929)
- [pirinixic acid binds to and results in increased activity of PPARA protein] which results in decreased expression of NR0B2 mRNA (PMID 19710929)
- [pirinixic acid binds to and results in increased activity of PPARA protein] which results in increased expression of NR1H3 mRNA (PMID 12595494)
- pirinixic acid inhibits the reaction [1,4-bis(2-(3,5-dichloropyridyloxy))benzene results in increased activity of NR1I3 protein] (PMID 17962186)
- [pirinixic acid binds to and results in increased activity of PPARA protein] which results in decreased expression of NR4A2 mRNA (PMID 19710929)
- [pirinixic acid binds to and results in increased activity of PPARA protein] which results in decreased expression of NRM mRNA (PMID 19710929)
- [pirinixic acid binds to and results in increased activity of PPARA protein] which results in decreased expression of NSD1 mRNA (PMID 19710929)
- [pirinixic acid binds to and results in increased activity of PPARA protein] which results in increased expression of NSMAF mRNA (PMID 19710929)
- [pirinixic acid binds to and results in increased activity of PPARA protein] which results in increased expression of NSUN3 mRNA (PMID 19710929)
- [pirinixic acid binds to and results in increased activity of PPARA protein] which results in increased expression of NSUN6 mRNA (PMID 19710929)
- [pirinixic acid binds to and results in increased activity of PPARA protein] which results in decreased expression of NT5E mRNA (PMID 19710929)
- [pirinixic acid binds to and results in increased activity of PPARA protein] which results in decreased expression of NTAN1 mRNA (PMID 19710929)
- [pirinixic acid binds to and results in increased activity of PPARA protein] which results in decreased expression of NTS mRNA (PMID 19710929)
- [pirinixic acid binds to and results in increased activity of PPARA protein] which results in decreased expression of NUAK1 mRNA (PMID 19710929)
- [pirinixic acid binds to and results in increased activity of PPARA protein] which results in decreased expression of NUDT16L1 mRNA (PMID 19710929)
- [pirinixic acid binds to and results in increased activity of PPARA protein] which results in decreased expression of NUDT18 mRNA (PMID 19710929)
- [pirinixic acid binds to and results in increased activity of PPARA protein] which results in decreased expression of NUDT4 mRNA (PMID 19710929)
- [pirinixic acid binds to and results in increased activity of PPARA protein] which results in increased expression of NUMBL mRNA (PMID 19710929)
- [pirinixic acid binds to and results in increased activity of PPARA protein] which results in increased expression of NUP214 mRNA (PMID 19710929)
- [pirinixic acid binds to and results in increased activity of PPARA protein] which results in decreased expression of NUP62 mRNA (PMID 19710929)
- [pirinixic acid binds to and results in increased activity of PPARA protein] which results in increased expression of NUP88 mRNA (PMID 19710929)
- [pirinixic acid binds to and results in increased activity of PPARA protein] which results in increased expression of NXPE4 mRNA (PMID 19710929)
- [pirinixic acid binds to and results in increased activity of PPARA protein] which results in increased expression of OASL mRNA (PMID 19710929)
- [pirinixic acid binds to and results in increased activity of PPARA protein] which results in decreased expression of OAT mRNA (PMID 19710929)
- [pirinixic acid binds to and results in increased activity of PPARA protein] which results in increased expression of OBI1 mRNA (PMID 19710929)
- [pirinixic acid binds to and results in increased activity of PPARA protein] which results in increased expression of OCEL1 mRNA (PMID 19710929)
- [pirinixic acid binds to and results in increased activity of PPARA protein] which results in increased expression of OCRL mRNA (PMID 19710929)
- [pirinixic acid binds to and results in increased activity of PPARA protein] which results in decreased expression of ODC1 mRNA (PMID 19710929)
- [pirinixic acid binds to and results in increased activity of PPARA protein] which results in decreased expression of OOEP mRNA (PMID 19710929)
- [pirinixic acid binds to and results in increased activity of PPARA protein] which results in increased expression of ORC5 mRNA (PMID 19710929)
- [pirinixic acid binds to and results in increased activity of PPARA protein] which results in decreased expression of OSBPL3 mRNA (PMID 19710929)
- [pirinixic acid binds to and results in increased activity of PPARA protein] which results in decreased expression of OSCAR mRNA (PMID 19710929)
- [pirinixic acid binds to and results in increased activity of PPARA protein] which results in decreased expression of OTC mRNA (PMID 19710929)
- [pirinixic acid binds to and results in increased activity of PPARA protein] which results in decreased expression of OTUD3 mRNA (PMID 19710929)
- [pirinixic acid binds to and results in increased activity of PPARA protein] which results in decreased expression of OTUD5 mRNA (PMID 19710929)
- [pirinixic acid binds to and results in increased activity of PPARA protein] which results in decreased expression of OVGP1 mRNA (PMID 19710929)
- [pirinixic acid binds to and results in increased activity of PPARA protein] which results in decreased expression of OVOL2 mRNA (PMID 19710929)
- [pirinixic acid binds to and results in increased activity of PPARA protein] which results in increased expression of OXSM mRNA (PMID 19710929)
- [pirinixic acid binds to and results in increased activity of PPARA protein] which results in decreased expression of OXTR mRNA (PMID 19710929)
- [pirinixic acid binds to and results in increased activity of PPARA protein] which results in decreased expression of PACRG mRNA (PMID 19710929)
- [pirinixic acid binds to and results in increased activity of PPARA protein] which results in decreased expression of PACSIN2 mRNA (PMID 19710929)
- [pirinixic acid binds to and results in increased activity of PPARA protein] which results in decreased expression of PADI2 mRNA (PMID 19710929)
- [pirinixic acid binds to and results in increased activity of PPARA protein] which results in decreased expression of PAF1 mRNA (PMID 19710929)
- [pirinixic acid binds to and results in increased activity of PPARA protein] which results in decreased expression of PAFAH1B3 mRNA (PMID 19710929)
- [pirinixic acid binds to and results in increased activity of PPARA protein] which results in increased expression of PAK1IP1 mRNA (PMID 19710929)
- [pirinixic acid binds to and results in increased activity of PPARA protein] which results in increased expression of PAK2 mRNA (PMID 19710929)
- [pirinixic acid binds to and results in increased activity of PPARA protein] which results in increased expression of PAN2 mRNA (PMID 19710929)
- [pirinixic acid binds to and results in increased activity of PPARA protein] which results in increased expression of PANK1 mRNA (PMID 19710929)
- [pirinixic acid binds to and results in increased activity of PPARA protein] which results in decreased expression of PANX3 mRNA (PMID 19710929)
- [pirinixic acid binds to and results in increased activity of PPARA protein] which results in decreased expression of PAQR4 mRNA (PMID 19710929)
- [pirinixic acid binds to and results in increased activity of PPARA protein] which results in decreased expression of PAQR6 mRNA (PMID 19710929)
- [pirinixic acid binds to and results in increased activity of PPARA protein] which results in decreased expression of PARP3 mRNA (PMID 19710929)
- [pirinixic acid binds to and results in increased activity of PPARA protein] which results in increased expression of PATL1 mRNA (PMID 19710929)
- [pirinixic acid binds to and results in increased activity of PPARA protein] which results in decreased expression of PAX7 mRNA (PMID 19710929)
- [pirinixic acid binds to and results in increased activity of PPARA protein] which results in decreased expression of PBX4 mRNA (PMID 19710929)
- [pirinixic acid binds to and results in increased activity of PPARA protein] which results in decreased expression of PCBP4 mRNA (PMID 19710929)
- [pirinixic acid binds to and results in increased activity of PPARA protein] which results in decreased expression of PCDH9 mRNA (PMID 19710929)
- [pirinixic acid binds to and results in increased activity of PPARA protein] which results in decreased expression of PCDHB14 mRNA (PMID 19710929)
- [pirinixic acid binds to and results in increased activity of PPARA protein] which results in decreased expression of PCDHB5 mRNA (PMID 19710929)
- [pirinixic acid binds to and results in increased activity of PPARA protein] which results in decreased expression of PCED1B mRNA (PMID 19710929)
- [pirinixic acid binds to and results in increased activity of PPARA protein] which results in increased expression of PCK1 mRNA (PMID 19710929)
- [pirinixic acid binds to and results in increased activity of PPARA protein] which results in decreased expression of PCSK5 mRNA (PMID 19710929)
- [pirinixic acid binds to and results in increased activity of PPARA protein] which results in decreased expression of PCYT2 mRNA (PMID 19710929)
- [pirinixic acid binds to and results in increased activity of PPARA protein] which results in decreased expression of PDCD1 mRNA (PMID 19710929)
- [pirinixic acid binds to and results in increased activity of PPARA protein] which results in increased expression of PDCL mRNA (PMID 19710929)
- [pirinixic acid binds to and results in increased activity of PPARA protein] which results in increased expression of PDCL2 mRNA (PMID 19710929)
- [pirinixic acid binds to and results in increased activity of PPARA protein] which results in increased expression of PDE3A mRNA (PMID 19710929)
- [pirinixic acid binds to and results in increased activity of PPARA protein] which results in decreased expression of PDGFRA mRNA (PMID 19710929)
- [pirinixic acid binds to and results in increased activity of PPARA protein] which results in decreased expression of PDIK1L mRNA (PMID 19710929)
- [pirinixic acid binds to and results in increased activity of PPARA protein] which results in increased expression of PDK4 mRNA (PMID 19710929)
- [pirinixic acid binds to and results in increased activity of PPARA protein] which results in decreased expression of PDSS1 mRNA (PMID 19710929)
- [pirinixic acid binds to and results in increased activity of PPARA protein] which results in decreased expression of PEAK1 mRNA (PMID 19710929)
- [pirinixic acid binds to and results in increased activity of PPARA protein] which results in decreased expression of PEG10 mRNA (PMID 19710929)
- [pirinixic acid binds to and results in increased activity of PPARA protein] which results in increased expression of PEMT mRNA (PMID 19710929)
- [pirinixic acid binds to and results in increased activity of PPARA protein] which results in decreased expression of PEX11G mRNA (PMID 19710929)
- [pirinixic acid binds to and results in increased activity of PPARA protein] which results in increased expression of PEX19 mRNA (PMID 19710929)
- [pirinixic acid binds to and results in increased activity of PPARA protein] which results in decreased expression of PFKM mRNA (PMID 19710929)
- [pirinixic acid binds to and results in increased activity of PPARA protein] which results in decreased expression of PFN1 mRNA (PMID 19710929)
- [pirinixic acid binds to and results in increased activity of PPARA protein] which results in increased expression of PGBD5 mRNA (PMID 19710929)
- [pirinixic acid binds to and results in increased activity of PPARA protein] which results in decreased expression of PGF mRNA (PMID 19710929)
- [pirinixic acid binds to and results in increased activity of PPARA protein] which results in decreased expression of PGM2 mRNA (PMID 19710929)
- [pirinixic acid binds to and results in increased activity of PPARA protein] which results in decreased expression of PGM2L1 mRNA (PMID 19710929)
- [pirinixic acid binds to and results in increased activity of PPARA protein] which results in increased expression of PHACTR2 mRNA (PMID 19710929)
- [pirinixic acid binds to and results in increased activity of PPARA protein] which results in increased expression of PHGDH mRNA (PMID 19710929)
- [pirinixic acid binds to and results in increased activity of PPARA protein] which results in increased expression of PHKA2 mRNA (PMID 19710929)
